pyruvate fermentation to butanol I

Organisms with evidence: Sulfurisphaera tokodaii str. 7, Methanothermobacter thermautotrophicus str. Delta H, Thermotoga maritima, Trichomonas vaginalis, Clostridium acetobutylicum, Hydrogenobacter thermophilus, Pyrococcus furiosus, Methanococcus maripaludis, Chlamydomonas reinhardtii, Pseudomonas simiae, Homo sapiens, Enterococcus faecalis, Clostridium kluyveri, Cupriavidus necator, Metallosphaera sedula, Escherichia coli str. K-12 substr. MG1655, Cereibacter sphaeroides, Clostridium acetobutylicum ATCC 824, Methylibium petroleiphilum PM1, Saccharomyces cerevisiae, Arabidopsis thaliana, Methanothermococcus thermolithotrophicus, Clostridium beijerinckii, Pseudomonas putida, Saccharomyces cerevisiae S288C, Clostridium saccharobutylicum
Source: MetaCyc

Reactions in order:
1. pyruvate + coenzyme A + 2 oxidized ferredoxin [iron-sulfur] cluster <=> acetyl-CoA + CO2 + 2 reduced ferredoxin [iron-sulfur] cluster + H+ (EC 1.2.7.1; PYRUFLAVREDUCT-RXN)
   enzyme: pyruvate:ferredoxin oxidoreductase [Sulfolobus tokodaii], encoded by ST2300 (P72578); cofactors: a [4Fe-4S] iron-sulfur cluster, thiamine diphosphate, Mg2+
   enzyme: pyruvate synthase [Methanothermobacter thermautotrophicus], encoded by porA (MTH_1739) + porB (MTH_1738) + porC (MTH_1740) + porD (MTH_1740.1); cofactors: a [4Fe-4S] iron-sulfur cluster
   enzyme: pyruvate:ferredoxin oxidoreductase, gene not recorded; cofactors: thiamine diphosphate
   enzyme: pyruvate synthase, gene not recorded
   enzyme: pyruvate:ferredoxin oxidoreductase, gene not recorded (protein α subunit + β subunit); cofactors: a [4Fe-4S] iron-sulfur cluster, thiamine diphosphate; inhibited by coenzyme A (competitive)
   enzyme: pyruvate-ferredoxin oxidoreductase, gene not recorded
   enzyme: pyruvate:ferredoxin oxidoreductase [Thermotoga maritima], encoded by porA (TM_0017) + porB (TM_0018) + porC (TM_0015) + porD (TM_0016); cofactors: a [2Fe-2S] iron-sulfur cluster, a [4Fe-4S] iron-sulfur cluster, thiamine diphosphate; inhibited by nitrite
   enzyme: pyruvate:ferredoxin oxidoreductase [Trichomonas vaginalis], encoded by pfoA (Q27088); cofactors: a [4Fe-4S] iron-sulfur cluster, thiamine diphosphate; inhibited by acetyl-CoA (competitive)
   enzyme: pyruvate synthase [Clostridium acetobutylicum], encoded by pfoA (Q97GY6); cofactors: thiamine diphosphate; inhibited by coenzyme A
   enzyme: pyruvate-ferredoxin oxidoreductase, gene not recorded (protein pyruvate-ferredoxin oxidoreductase subunit); cofactors: thiamine, an iron-sulfur cluster
   enzyme: pyruvate:ferredoxin oxidoreductase [Hydrogenobacter thermophilus], encoded by porA (Q9LBF9) + porB (Q9LBF8) + porG (Q9LBF7) + porD (Q9LBG0)
   enzyme: pyruvate ferredoxin oxidoreductase, gene not recorded (protein pyruvate ferredoxin oxidoreductase α subunit + pyruvate ferredoxin oxidoreductase β subunit + pyruvate ferredoxin oxidoreductase δ subunit + pyruvate ferredoxin oxidoreductase γ subunit)
   enzyme: pyruvate:ferredoxin oxidoreductase, gene not recorded
   enzyme: pyruvate synthase [Pyrococcus furiosus], encoded by porG, porD, porB, porA
   enzyme: pyruvate synthase [Hydrogenobacter thermophilus], encoded by porE
   enzyme: pyruvate synthase [Methanococcus maripaludis], encoded by porD, porC, porB, porA
   enzyme: pyruvate synthase [Chlamydomonas reinhardtii], encoded by PFR1
2. 2 acetyl-CoA <=> acetoacetyl-CoA + coenzyme A (EC 2.3.1.16, 2.3.1.9; ACETYL-COA-ACETYLTRANSFER-RXN)
   enzyme: acetyl-CoA C-acetyltransferase [Pseudomonas simiae], encoded by PS417_10515 (A0A1N7U0F8)
   enzyme: acetyl-CoA acetyltransferase [Homo sapiens], encoded by ACAT1 (P24752); activated by Na+ (allosteric), K+ (allosteric)
   enzyme: acetyl-CoA C-acetyltransferase [Enterococcus faecalis], encoded by mvaE (Q9FD70); inhibited by coenzyme A (competitive)
   enzyme: acetyl-CoA acetyltransferase [Clostridium kluyveri], encoded by thlA1 (A5N3I5); cofactors: L-selenomethionine
   enzyme: acetyl-CoA C-acetyltransferase, gene not recorded (protein acetyl-CoA C-acetyltransferase monomer)
   enzyme: acetyl-CoA acetyltransferase [Cupriavidus necator], encoded by phbA (H16_A1438)
   enzyme: acetyl-CoA C-acetyltransferase [Cupriavidus necator], encoded by bktB (H16_A1445)
   enzyme: acetoacetyl-CoA β-ketothiolase [Metallosphaera sedula], encoded by Msed_0656 (A4YEH9)
   enzyme: acetoacetyl-CoA thiolase, gene not recorded
   enzyme: acetyl-CoA acetyltransferase [Escherichia coli], encoded by atoB (b2224); inhibited by acetoacetyl-CoA; located in cytosol
   enzyme: acetyl-CoA acetyltransferase [Cereibacter sphaeroides], encoded by phaA (Q3IZW1)
   enzyme: acetyl-CoA acetyltransferase [Homo sapiens], encoded by ACAT2 (Q9BWD1)
   enzyme: acetyl-CoA acetyltransferase [Clostridium acetobutylicum], encoded by thl (CA_C2873); inhibited by iodoacetamide, 5,5'-dithio-bis-2-nitrobenzoate, coenzyme A (competitive), ATP, butanoyl-CoA; located in cytosol
   enzyme: acetyl-CoA C-acetyltransferase [Methylibium petroleiphilum PM1], encoded by Mpe_A3367 (A2SL81)
   enzyme: acetyl-CoA acetyltransferase [Saccharomyces cerevisiae], encoded by ERG10 (YPL028W); located in cytoplasm
   enzyme: acetyl-CoA acetyltransferase [Arabidopsis thaliana], encoded by AACT2, AACT1
   enzyme: acetyl-CoA acetyltransferase [Methanothermococcus thermolithotrophicus], encoded by mvaE (A0A384E138)
3. acetoacetyl-CoA + NADH + H+ <=> (S)-3-hydroxybutanoyl-CoA + NAD+ (EC 1.1.1.35; RXN-11662)
   enzyme: (S)-3-hydroxybutanoyl-CoA dehydrogeanse [Methylibium petroleiphilum PM1], encoded by mdpX (A2SP28)
   enzyme: (S)-3-hydroxybutyryl-CoA dehydrogenase [Metallosphaera sedula], encoded by Msed_0399 (A4YDS4)
   enzyme: hydroxybutyryl-coA dehydrogenase [Clostridium acetobutylicum], encoded by hbd (CA_C2708)
   enzyme: (S)-3-hydroxybutyryl-CoA dehydrogenase [Clostridium beijerinckii], encoded by hbd (Q8RMI3)
4. (S)-3-hydroxybutanoyl-CoA <=> H2O + crotonyl-CoA (EC 4.2.1.150; RXN-11667)
   enzyme: (S)-3-hydroxybutanoyl-CoA hydro-lyase (crotonoyl-CoA-forming), gene not recorded (protein enoyl-CoA hydratase subunit)
   enzyme: crotonase [Clostridium kluyveri], encoded by crt1 (A5N5C7)
   enzyme: crotonyl-CoA hydratase [Metallosphaera sedula], encoded by Msed_0399 (A4YDS4)
   enzyme: (S)-3-hydroxybutanoyl-CoA hydratase, gene not recorded (protein enoyl-CoA hydratase)
   enzyme: 3-hydroxybutyryl-CoA dehydratase [Clostridium acetobutylicum], encoded by crt (CA_C2712); inhibited by crotonyl-CoA
   enzyme: (S)-3-hydroxybutanoyl-CoA dehydrogenase [Pseudomonas putida], encoded by ech
5. crotonyl-CoA + 2 NADH + 2 oxidized ferredoxin [iron-sulfur] cluster => butanoyl-CoA + 2 NAD+ + 2 reduced ferredoxin [iron-sulfur] cluster (EC 1.3.1.109; RXN-16834)
   enzyme: butanoyl-CoA dehydrogenase (NAD+, ferredoxin), gene not recorded
6. butanoyl-CoA + NAD(P)H + H+ <=> 1-butanal + coenzyme A + NAD(P)+ (EC 1.2.1.57; BUTANAL-DEHYDROGENASE-RXN)
   enzyme: butanal dehydrogenase [Clostridium acetobutylicum], encoded by adhE2 (Q9ANR5), adhE (CA_P0162)
7. 1-butanal + NADH + H+ <=> butan-1-ol + NAD+ (EC 1.1.1.-; RXN-161)
   enzyme: butanol dehydrogenase [Clostridium acetobutylicum], encoded by adhE (CA_P0162), adhE2 (Q9ANR5)
   enzyme: butanol dehydrogenase [Clostridium acetobutylicum], encoded by bdhB (CA_C3298); cofactors: Zn2+
   enzyme: butanol dehydrogenase [Clostridium acetobutylicum], encoded by bdhA (CA_C3299); cofactors: Zn2+; inhibited by 4,7-phenanthroline, butan-1-ol (noncompetitive), (S)-NADHX (competitive), o-phenanthroline, butanoyl-CoA (competitive), coenzyme A (competitive), acetyl-CoA (competitive), ATP (competitive)
   enzyme: butyraldehyde reductase [Saccharomyces cerevisiae], encoded by YLL056C; inhibited by Zn2+, Cu2+, Ni2+
8. H+ + 1-butanal + NADPH <=> butan-1-ol + NADP+ (EC 1.1.1.2; ENZRXN-201-RXN)
   enzyme: butanal reductase [Arabidopsis thaliana], encoded by AKR4C9 (At2g37770), ChlADR (At1g54870); located in chloroplast
   enzyme: butanal reductase [Arabidopsis thaliana], encoded by SDR2b (At2g24190)
   enzyme: butanol dehydrogenase [Clostridium saccharobutylicum], encoded by adh1 (P13604)
   enzyme: butanal reducatase [Arabidopsis thaliana], encoded by ChlADR (At3g04000)
   follows step 6

Genes (39): ST2300, porA, porB, porC, porD, pfoA, porG, porE, PFR1, PS417_10515, ACAT1, mvaE, thlA1, phbA, bktB, Msed_0656, atoB, phaA, ACAT2, thl, Mpe_A3367, ERG10, AACT2, AACT1, mdpX, Msed_0399, hbd, crt1, crt, ech, adhE2, adhE, bdhB, bdhA, YLL056C, AKR4C9, SDR2b, ChlADR, adh1

Identifier: PWY-6583
Synonyms: pyruvic acid fermentation to butanol I
Pathway class: Fermentation to Alcohols; Pyruvate Fermentation to Butanol
Part of: superpathway of Clostridium acetobutylicum solventogenic fermentation; superpathway of Clostridium acetobutylicum acidogenic and solventogenic fermentation; glycerol degradation to butanol
Linked pathways: pyruvate -> glycolysis I (from glucose 6-phosphate)
Expected taxonomic range: Clostridia
